Regulation of retina development in camera-type eye enabled by crb2a Drer
Organism: Danio rerio
Type: Gene Ontology causal activity model

Activities:
1. activity of crb2a [mutant phenotype: PMID 36656098]
   is causally upstream of or within regulation of retina development in camera-type eye [mutant phenotype: PMID 36656098]

Gene products: crb2a